Possible Homo sapiens genes, matched automatically to the figure's text: APC, CEACAM1, CD2, CD48, LAG3, FGL1, CD160, LTA, BTLA, CD244, CD226, CD96, TIGIT

Caption: Panel (A): Suppressor receptor Tim-3 and its ligand transmit inhibitory signals upon binding; Panel (B): Suppressor receptor LAG3 and its ligand transmit signals that inhibit T lymphocyte activation upon binding; Panel (C): CD244 binds to its ligand CD48, which is based on the immunoreceptor tyrosine switch motif (ITSM) that transmits stimulatory signals when bound to EST-2 and inhibitory signals when bound to SAP, and CD48 transmits stimulatory signals to T lymphocytes when bound to CD2, thus making CD48 a bidirectional switch; Panel (D): In the CD160/BTLA/LIGHT/LTα/HVEM signaling complex, HVEM transmits inhibitory signals when bound to BTLA or CD160, and HVEM transmits inhibitory signals when bound to LIGHT or LTα. Panel (E): TIGIT competitively binds CD155 and CD112 with CD226 and transmits inhibitory cell signaling. Also binding to CD155 and CD112 and then transmitting inhibitory signaling is CD96, but TIGIT is dominant among them. In addition to transmitting inhibitory signaling on its own, TIGIT also directly inhibits the TCR signaling pathway. (Created with https://smart.servier.com/, accessed on 12 June 2023)
Paper: A Systematic Review of the Advances in the Study of T Lymphocyte Suppressor Receptors in HBV Infection: Potential Therapeutic Targets. Daqiong Zhou, et al. J Clin Med. 2024 Mar;13(5). PMC10931645, F3
Pathway figure: Systematic Review of the Advances in the Study of T Lymphocyte Suppressor Receptors in HBV Infection: Potential Therapeutic Targets
